ethanolamine oxidase
Rhea reaction RHEA:18581

Enzyme classification: EC 1.4.3.8, ethanolamine oxidase
Equation: ethanolamine + O2 + H2O = glycolaldehyde + H2O2 + NH4(+)
Left side:
- ethanolamine [ethanolaminium(1+)]: CHEBI:57603; formula C2H8NO, charge 1; SMILES [NH3+]CCO
- O2 [dioxygen]: CHEBI:15379; formula O2, charge 0; SMILES O=O
- H2O [water]: CHEBI:15377; formula H2O, charge 0; SMILES O
Right side:
- glycolaldehyde: CHEBI:17071; formula C2H4O2, charge 0; SMILES O=CCO
- H2O2 [hydrogen peroxide]: CHEBI:16240; formula H2O2, charge 0; SMILES OO
- NH4(+) [ammonium]: CHEBI:28938; formula H4N, charge 1; SMILES [NH4+]
Reaction SMILES (left to right): [NH3+]CCO.O=O.[H]O[H]>>[H]C(=O)CO.[H]OO[H].[H][N+]([H])([H])[H]
Status: approved, chemically balanced.
Gene Ontology function: GO:0047883 ethanolamine oxidase activity
Cross-references: MetaCyc ETHANOLAMINE-OXIDASE-RXN; KEGG R01469
Specific form of: a primary methyl amine + O2 + H2O = an aldehyde + H2O2 + NH4(+) (RHEA:16153)

Literature: PMID:14209947
